The nicotinamide adenine dinucleotide (NAD) synthesis pathway
P7C3-A20 neuroprotection is independent of Wallerian degeneration in primary neuronal culture. Ciaran S. Hill, et al. Neuroreport. 2018 Dec 12;29(18):1544-1549. PMC6250284, Fig. 1

The nicotinamide adenine dinucleotide (NAD) synthesis pathway. The de novo NAD synthesis pathway generates NAD from the essential aromatic amino acid tryptophan. Nicotinic acid mononucleotide (NaMN) is converted to nicotinic acid adenine dinucleotide (NaAD) by nicotinamide mononucleotide adenylyltransferase (NMNAT). NaAD is then converted to NAD by NAD synthetase. There are three additional thee salvage pathways. Nicotinamide mononucleotide (NMN) is produced by nicotinamide phosphoribosyltransferase (NAMPT) from nicotinamide (NAM), and by nicotinamide riboside kinase (NRK) from nicotinamide riboside (NR). NMN is then converted to NAD by NMNAT. Alternatively, NAM is converted to nicotinic acid (NA) by nicotinamidase, and then NA is converted to NaMN by nicotinic acid phosphoribosyltransferase (NaPRT). P7C3-A20 is reported to acts as a small-molecule activator of the enzyme NAMPT within the bioenergetic NAD synthesis pathway.

Candidate Homo sapiens genes, from OCR of the figure and alias matching: NAPRT, NAMPT, NRK
